MNXR119662: reaction in the MetaNetX namespace

Reaction: Cu(2+) (MNXM731166) + e(-) (MNXM861) = Cu(+) (MNXM734750)
Not balanced or not checked.
Compounds:
- Cu(2+) (MNXM731166; chebi:29036), Cu, charge 2, SMILES [Cu+2]
- e(-) (MNXM861; chebi:10545)
- Cu(+) (MNXM734750; chebi:49552), Cu, charge 1, SMILES [Cu+]

The same reaction in each source database:
- MetaCyc RXN-15835: an oxidized azurin + E- => a reduced azurin
